CACNB4: pathway-derived functional interactions
Reactome functional interaction network. Organism: Homo sapiens.

- CACNB4 is functionally linked, without direction, to [same complex, shared input] NCAM1.
- CACNB4 is functionally linked, without direction, to [same complex] CACNA1A, CACNG2.